Phosphatase: PTPN3 (protein tyrosine phosphatase non-receptor type 3)
Species: Homo sapiens
Database: DEPOD

Protein substrates and sites (5):
- CD247 (CD247 molecule): (in vitro and in vivo); PMID 14672952
- EPS15 (epidermal growth factor receptor pathway substrate 15): Tyr-849 ANFSAyPSEED (in vitro); PMID 25728925
- GHR (growth hormone receptor): Tyr-534 LMDNAyFCEAD (in vitro and in vivo); PMID 12907755
- MAPK12 (mitogen-activated protein kinase 12): (in vitro and in vivo); PMID 20332238, 25314960
- VCP (valosin containing protein): Tyr-796, Tyr-805 TGGSVyTEDND, NDDDLyG---- (in vitro and in vivo); PMID 10364224
